iACB23LX: Novel high-quality model of A. baumannii ATCC 17978 (BioModels MODEL2309120001): Degradation of aromatic compounds
Organism: Acinetobacter baumannii ATCC 17978
23 reactions and 17 genes.

- 3-hydroxycinnamic acid + H+ + NADH + O2 → 2,3-dihydroxicinnamic acid + H2O + NAD+ in the cytosol. 3-hydroxycinnamate hydroxylase (EC 1.14.13.127), encoded by YP_001084111.1. Rhea 27846, 27847; KEGG R06787; MetaNetX MNXR94893.
- 2,3-dihydroxicinnamic acid + O2 → H+ + 2-hydroxy-6-ketononatrienedioate in the cytosol. 2,3-dihydroxycinnamate 1,2-dioxygenase (EC 1.13.11.16), no gene assigned. KEGG R06788; MetaNetX MNXR97379.
- H2O + 2-hydroxy-6-ketononatrienedioate → Fumarate + H+ + 2-Oxopent-4-enoate in the cytosol. 2-hydroxy-6-ketononotrienedioate hydrolase (EC 3.7.1.14), no gene assigned. KEGG R06789; MetaNetX MNXR138519.
- H2O + 2-Oxopent-4-enoate → 4-Hydroxy-2-oxopentanoate in the cytosol. 2-oxopent-4-enoate hydratase (EC 4.2.1.80), no gene assigned. Rhea 22580, 22581; KEGG R02601; MetaNetX MNXR126136.
- 4-Hydroxy-2-oxopentanoate → Acetaldehyde + Pyruvate in the cytosol. 4-hydroxy-2-oxopentanoate aldolase (EC 4.1.2.n4, 4.1.3.39), no gene assigned. KEGG R00750; MetaNetX MNXR100679.
- 3-(3-hydroxy-phenyl)propionate + H+ + NADH + O2 → 3-(2,3-Dihydroxyphenyl)propanoate + H2O + NAD+ in the cytosol. 3-(3-hydroxy-phenyl)propionate hydroxylase (EC 1.14.13.127), encoded by YP_001084111.1. Rhea 24785, 24786; KEGG R06786; MetaNetX MNXR94903.
- 3-(2,3-Dihydroxyphenyl)propanoate + O2 → H+ + 2-Hydroxy-6-oxonona-2,4-diene-1,9-dioate in the cytosol. 2,3-dihydroxypheylpropionate 1,2-dioxygenase (EC 1.13.11.16), no gene assigned. Rhea 23840, 23841; KEGG R04376; MetaNetX MNXR100695.
- H2O + 2-Hydroxy-6-oxonona-2,4-diene-1,9-dioate → H+ + 2-Oxopent-4-enoate + Succinate in the cytosol. 2-hydroxy-6-ketonona-2,4-dienedioic acid hydrolase (EC 3.7.1.14), no gene assigned. KEGG R02603; MetaNetX MNXR138518.
- 4-Hydroxybenzoate + H+ + NADPH + O2 → 3,4-Dihydroxybenzoate + H2O + NADP+ in the cytosol. 4 hydroxybenzoate NADPHoxygen oxidoreductase  3 hydroxylating (EC 1.14.13.2, 1.14.13.33), encoded by YP_001084386.1. Rhea 19477, 19478; KEGG R01298; MetaNetX MNXR95009.
- 3,4-Dihydroxybenzoate + O2 → Cis,cis-Butadiene-1,2,4-tricarboxylate + 2 H+ in the cytosol. Protocatechuate 3 4 dioxygenase (EC 1.13.11.3), encoded by YP_001084913.1 and YP_001084914.1. Rhea 10084, 10085; KEGG R01631; MetaNetX MNXR102399.
- Cis,cis-Butadiene-1,2,4-tricarboxylate + H+ → 4-Carboxymuconolactone in the cytosol. 3 carboxy cis cis muconate cycloisomerase (EC 5.5.1.2), encoded by YP_001084919.1. Rhea 23656, 23657; KEGG R03307; MetaNetX MNXR101765.
- 4-Carboxymuconolactone + H+ → 5-Oxo-4,5-dihydrofuran-2-acetate + CO2 in the cytosol. 4-CARBOXYMUCONOLACTONE-DECARBOXYLASE-RXN (EC 4.1.1.44), encoded by YP_001084915.1 or YP_001085356.1. KEGG R03470; MetaNetX MNXR94999.
- 5-Oxo-4,5-dihydrofuran-2-acetate + H2O → 3-Oxoadipate + H+ in the cytosol. 3-oxoadipate enol-lactone hydrolase (EC 3.1.1.24), encoded by YP_001084879.1. Rhea 10184, 10185; KEGG R02991; MetaNetX MNXR102247.
- Benzaldehyde + H2O + NAD+ ⇌ Benzoate + 2 H+ + NADH in the cytosol. Benzaldehyde dehydrogenase (EC 1.2.1.28, 1.2.1.29), no gene assigned. Rhea 11840, 11841; KEGG R01419, R01486; MetaNetX MNXR96365.
- Benzoate + H+ + NADH + O2 → Cis-1,2-Dihydroxycyclohexa-3,5-diene-1-carboxylate + NAD+ in the cytosol. Benzoate 1,2-dioxygenase (EC 1.14.12.10), encoded by YP_001084889.1 or (YP_001084245.1 and YP_001084246.1 and YP_001084247.1). Rhea 12633, 12634; KEGG R05621; MetaNetX MNXR96359.
- Cis-1,2-Dihydroxycyclohexa-3,5-diene-1-carboxylate + NAD+ → Catechol + CO2 + NADH in the cytosol. 1,2-dihydrodihydroxybenzoate dehydrogenase (EC 1.3.1.25), encoded by YP_001084244.2. Rhea 11560, 11561; KEGG R00813; MetaNetX MNXR96366.
- Catechol + O2 → Cis,cis-Muconate + 2 H+ in the cytosol. Catechol 1,2-dioxygenase; (EC 1.13.11.1), encoded by YP_001084874.1. Rhea 23852, 23853; KEGG R00817; MetaNetX MNXR96458.
- 4-Hydroxy-2-oxohexanoic acid → Propanal + Pyruvate in the cytosol. 4-hydroxy-2-oxopentanoate aldolase(p-xylene) (EC 4.1.2.n4, 4.1.3.39, 4.1.3.43), no gene assigned. KEGG R05298; MetaNetX MNXR100680.
- 4-Hydroxyphenylacetate + H+ + NADH + O2 → 3-4-Dihydroxyphenylacetate + H2O + NAD+ in the cytosol. 4 hydroxyphenylacetate 3 monooxygenase nadh (EC 1.14.14.9), encoded by YP_001083780.1. KEGG R02698; MetaNetX MNXR95019.
- 3-4-Dihydroxyphenylacetate + O2 → 2-Hydroxy-5-carboxymethylmuconate-Semialdehyde + H+ in the cytosol. 3 4 dihydroxyphenylacetate 2 3 dioxygenase (EC 1.13.11.15), no gene assigned. Rhea 15633, 15634; KEGG R03303; MetaNetX MNXR94835.
- 2-Hydroxy-5-carboxymethylmuconate-Semialdehyde + H2O + NAD+ → 5-Carboxymethyl-2-hydroxymuconate + 2 H+ + NADH in the cytosol. 4 carboxy 2 hydroxymuconate 6 semialdehyde dehydrogenase (EC 1.1.1.312, 1.2.1.60), no gene assigned. Rhea 15681, 15682; KEGG R04418; MetaNetX MNXR94997.
- 5-Carboxymethyl-2-hydroxymuconate + 3 H+ → 5-Carboxy-2-oxohept-3-enedioate in the cytosol. 5 carboxymethyl 2 hydroxymuconate delta isomerase (EC 5.3.3.10), encoded by YP_001085125.1. KEGG R04379; MetaNetX MNXR142618.
- Trans-Cinnamate + H+ + NADH + O2 → Cis-3-(3-carboxyethenyl)-3,5-cyclohexadiene-1,2-diol + NAD+ in the cytosol. Cinnamate dioxygenase (EC 1.14.12.19), encoded by YP_001083985.1. Rhea 25058, 25059; KEGG R06783; MetaNetX MNXR96722.

Genes: YP_001084111.1, YP_001084915.1, YP_001085356.1, YP_001084386.1, YP_001084889.1, YP_001084245.1, YP_001084246.1, YP_001084247.1, YP_001084244.2, YP_001084874.1, YP_001085125.1, YP_001083780.1, YP_001084919.1, YP_001084879.1, YP_001084913.1, YP_001084914.1, YP_001083985.1